glutaminyl-tRNAgln biosynthesis via transamidation

Organisms with evidence: Bacillus subtilis, Deinococcus radiodurans, Synechococcus elongatus PCC 7942 = FACHB-805, Methanothermobacter thermautotrophicus str. Delta H, Escherichia coli str. K-12 substr. MG1655, Rattus norvegicus, Homo sapiens, Escherichia coli B str. REL606, Saccharomyces cerevisiae
Source: MetaCyc

Steps:
1. a tRNAGln + L-glutamate + ATP => an L-glutamyl-[tRNAGln] + AMP + diphosphate (EC 6.1.1.24; RXN-9386)
   enzyme: glutamyl-tRNAGln synthetase [Bacillus subtilis], encoded by gltX (BSU00920)
   enzyme: glutamyl-tRNAGln synthetase, gene not recorded (protein Glutamyl-tRNAGlx synthetase)
   enzyme: glutamyl-tRNAGln synthetase [Deinococcus radiodurans], encoded by gltX
2. ATP + an L-glutamyl-[tRNAGln] => a 5-phosphooxy-L-glutamyl-[tRNAGln] + ADP (RXN-20082)
   enzyme: aspartyl-tRNAAsn amidotransferase [multifunctional] [Deinococcus radiodurans], encoded by gatC (DR_1275), gatB (DR_2555), gatA (DR_1856)
   enzyme: aspartyl-tRNAAsn amidotransferase [multifunctional] [Synechococcus elongatus], encoded by gatC (Q31KR7), gatB (Synpcc7942_0118), gatA (Synpcc7942_2117)
   enzyme: aspartyl-tRNAAsn amidotransferase [multifunctional] [Bacillus subtilis], encoded by gatC (BSU06670), gatB (BSU06690), gatA (BSU06680)
   enzyme: aspartyl-tRNAAsn amidotransferase [multifunctional] [Methanothermobacter thermautotrophicus], encoded by gatD (MTH_706), gatE (MTH_707)
3. L-glutamine + H2O => L-glutamate + ammonia + H+ (EC 3.5.1.38, 3.5.1.2; GLUTAMIN-RXN)
   enzyme: glutaminase [Escherichia coli], encoded by glsA (b0485); inhibited by Mn2+, phosphate, Mg2+, ampicillin (competitive)
   enzyme: glutaminase [Escherichia coli], encoded by glsB (b1524); inhibited by Mn2+, Mg2+, phosphate
   enzyme: glutaminase [Escherichia coli], encoded by asnB (b0674); located in cytosol
   enzyme: glutaminase B, gene not recorded (protein glutaminase B monomer); activated by Ca2+, boric acid, Mg2+, Mn2+, L-glutamate (allosteric), diphosphate, triphosphate, AMP; inhibited by adenosine tetraphosphate, NADPH, L-glutamate (competitive), ADP, ATP, NADP+, boric acid, NADH, NAD+
   enzyme: glutaminase [Rattus norvegicus], encoded by Gls2 (P28492); activated by ammonium
   enzyme: glutaminase, gene not recorded (protein glutaminase A monomer); inhibited by p-hydroxymercuribenzoate, Ag+, N5-methyl-L-glutamine (competitive), Cu2+, Pb2+, Hg2+, L-glutamate (competitive), 6-diazo-5-oxo-L-norleucine (irreversible), γ-glutamyl-ethylamide (competitive)
   enzyme: glutaminase [Homo sapiens], encoded by GLS; located in mitochondrion
   enzyme: glutaminase [Escherichia coli B str. REL606], encoded by ybaS, yneH
   enzyme: glutaminase [Saccharomyces cerevisiae], encoded by SNZ1 (YMR096W), SNO1 (YMR095C)
4. a 5-phosphooxy-L-glutamyl-[tRNAGln] + ammonia => an L-glutaminyl-[tRNAGln] + phosphate (RXN-20083)
   enzyme: aspartyl-tRNAAsn amidotransferase [multifunctional] [Deinococcus radiodurans], encoded by gatC (DR_1275), gatB (DR_2555), gatA (DR_1856)
   enzyme: aspartyl-tRNAAsn amidotransferase [multifunctional] [Synechococcus elongatus], encoded by gatC (Q31KR7), gatB (Synpcc7942_0118), gatA (Synpcc7942_2117)
   enzyme: aspartyl-tRNAAsn amidotransferase [multifunctional] [Bacillus subtilis], encoded by gatC (BSU06670), gatB (BSU06690), gatA (BSU06680)
   enzyme: aspartyl-tRNAAsn amidotransferase [multifunctional] [Methanothermobacter thermautotrophicus], encoded by gatD (MTH_706), gatE (MTH_707)
   follows step 2

Genes (15): gltX, gatC, gatB, gatA, gatD, gatE, glsA, glsB, asnB, Gls2, GLS, ybaS, yneH, SNZ1, SNO1

Identifier: PWY-5921
Pathway class: Aminoacyl-tRNA Charging
Linked pathways: L-glutamate -> L-glutamate Biosynthesis
Expected taxonomic range: Eukaryota; Bacteria; Archaea
